Pirenzepine Action Pathway
Source: PathBank, through Pathway Commons. Organism: Homo sapiens.
The pairs below are inferred automatically from reactions and complexes. Any citations are for those, not for the pair itself.

Relations between its molecules:
Each of water, carbon dioxide is consumed under control of CA1 [PMID 7574487, 11101628, 11172051, 11676494, 14600151].
water is used to produce hydron; hydrogencarbonate [PMID 7011879, 7574487, 7672338, 10677517, 10938543, 11101628 and 10 more].
carbon dioxide is used to produce hydron; hydrogencarbonate [PMID 120192, 234739, 1311094, 1554744, 2111324, 2169869 and 48 more].
CA1 controls production of hydron; hydrogencarbonate [PMID 7574487, 11101628, 11172051, 11676494, 14600151].
water reacts with carbon dioxide [PMID 7011879, 7574487, 7672338, 10677517, 10938543, 11101628 and 10 more].
CLCNKA controls transport of the chemical chloride [PMID 1315307, 1321750, 1379744, 1664410, 1849271, 2155780 and 47 more].
CLIC2 controls transport of the chemical chloride.
Found in complexes with one another: ATP4A, ATP4B [PMID 14681455, 17255364, 19064992].

Genes (5): ATP4A, ATP4B, CA1, CLCNKA, CLIC2
Small molecules (5): carbon dioxide; chloride; hydrogencarbonate; hydron; water